Pathway: glycerophospholipid metabolism
Organism: Aeromonas hydrophila subsp. hydrophila (strain ATCC 7966 / DSM 30187 / BCRC 13018 / CCUG 14551 / JCM 1027 / KCTC 2358 / NCIMB 9240 / NCTC 8049)

Class: Membrane lipid metabolism

Member: Glycerol-3-phosphate dehydrogenase [NAD(P)+], gene gpsA (AHA_0296), UniProt A0KF08, EC 1.1.1.94
  dihydroxyacetone phosphate + NADH + H(+) => sn-glycerol 3-phosphate + NAD(+) [RHEA:11092]
  dihydroxyacetone phosphate + NADPH + H(+) => sn-glycerol 3-phosphate + NADP(+) [RHEA:11096]
  Location: Cytoplasm
  Evidence for the pathway: by sequence model
